Reaction: H(+) + NADPH + (2R)-2-dodecyl-3-oxohexadecanoate = NADP(+) + (2R,3S)-2-dodecyl-3-hydroxyhexadecanoate
Mass and charge balanced.

The same reaction in each source database:
- MetaCyc: (2R,3S)-2-dodecyl-3-hydroxyhexadecanoate + NADP+ <= (2R)-2-dodecyl-3-oxohexadecanoate + NADPH + H+
- ModelSEED: NADP + (2R,3S)-2-dodecyl-3-hydroxyhexadecanoate = NADPH + H+ + (2R)-2-dodecyl-3-oxohexadecanoate

Names: 2-alkyl-3-oxoalkanoate reductase
EC numbers: 1.1.1.412 (2-alkyl-3-oxoalkanoate reductase)
Source identifiers: MetaCyc RXN-18552, ModelSEED rxn45798
MetaNetX MNXR186511
